Reactions recorded in ECMDB (Escherichia coli K-12 MG1655)

Oxalacetic acid + Adenosine triphosphate => Adenosine diphosphate + Carbon dioxide + Phosphoenolpyruvic acid + ADP (PW_R002929)
L-Malic acid + NADP => Carbon dioxide + NADPH + Pyruvic acid (PW_R002930)
6-Hydroxymethyl dihydropterin + Adenosine triphosphate => 6-Hydroxymethyl-dihydropterin pyrophosphate + Adenosine monophosphate + Hydrogen ion (PMID 21988831)
L-Malic acid + NAD => Carbon dioxide + NADH + Pyruvic acid (PW_R002931)
D-Glyceraldehyde 3-phosphate <=> Dihydroxyacetone phosphate (PW_R002936)
D-Glyceraldehyde 3-phosphate + Dihydroxyacetone phosphate => Fructose 1,6-bisphosphate (PW_R002937)
Fructose 1,6-bisphosphate => Dihydroxyacetone phosphate + D-Glyceraldehyde 3-phosphate (PW_R003551)
Fructose 1,6-bisphosphate + Water => Phosphate + D-tagatofuranose 6-phosphate (PW_R002938)
Galactonic acid => Water + 2-dehydro-3-deoxy-D-galactonate + 2-Dehydro-3-deoxy-D-galactonate (PW_R002940)
2-dehydro-3-deoxy-D-galactonate + Adenosine triphosphate + 2-Dehydro-3-deoxy-D-galactonate => Adenosine diphosphate + Hydrogen ion + 2-dehydro-3-deoxy-D-galactonate 6-phosphate + ADP + 2-Dehydro-3-deoxy-D-galactonate 6-phosphate (PW_R002941)
2-dehydro-3-deoxy-D-galactonate 6-phosphate + 2-Dehydro-3-deoxy-D-galactonate 6-phosphate => Pyruvic acid + D-Glyceraldehyde 3-phosphate (PW_R002942)
Galactose 1-phosphate + NAD => NADH + Hydrogen ion + D-tagatofuranose 6-phosphate (PW_R002943)
D-tagatofuranose 6-phosphate + Adenosine triphosphate => Adenosine diphosphate + Hydrogen ion + D-tagatofuranose 1,6-bisphosphate + ADP (PW_R002944)
(S)-4-Amino-5-oxopentanoate <=> 5-Aminolevulinic acid (R02272; PMID 22102590, 21988831)
D-tagatofuranose 1,6-bisphosphate => Dihydroxyacetone phosphate + D-Glyceraldehyde 3-phosphate (PW_R002945)
Alpha-D-glucose 6-phosphate => α-D-glucose 1-phosphate (PW_R002947)
α-D-glucose 6-phosphate + Mannose 6-phosphate => α-D-glucose 1-phosphate (PW_R003348)
Alpha-D-glucose 6-phosphate <=> Alpha-D-glucose 1-phosphate (PW_R003510)
α-D-glucose 6-phosphate + Mannose 6-phosphate => Alpha-D-glucose 1-phosphate (PW_R003556)
Glucose 1-phosphate + Uridine triphosphate + Hydrogen ion => Pyrophosphate + UDP-Glucose (PW_R002948)
β-D-glucose 1-phosphate + Uridine triphosphate + Hydrogen ion => UDP-Glucose + Pyrophosphate (PW_R003353)
Alpha-D-glucose 1-phosphate + Uridine triphosphate + Hydrogen ion => Pyrophosphate + UDP-Glucose (PW_R003566)
Galactose 1-phosphate => Glucose 1-phosphate (PW_R002949)
Ubiquinone-8 + D-Glucose + Water => Ubiquinol-8 + Gluconic acid + Hydrogen ion (PMID 21988831)
S-Adenosylhomocysteine + Water <=> Adenine + S-Ribosyl-L-homocysteine (R00194; PMID 22102590, 21988831)
UDP-Glucose => Uridine diphosphategalactose (PW_R002950)
Galactose 1-phosphate + UDP-Glucose => Uridine diphosphategalactose + Glucose 1-phosphate (PW_R003296)
Alpha-D-glucose 1-phosphate + UDP-galactose => UDP-Glucose + Galactose 1-phosphate (PW_R003354)
UDP-Glucose <=> Uridine diphosphategalactose (PW_R002951)
Alpha-D-Galactose + Adenosine triphosphate => Adenosine diphosphate + Hydrogen ion + Galactose 1-phosphate + ADP (PW_R002952)
Alpha-D-Galactose => beta-D-Galactose (PW_R002953)
beta-D-Galactose => Alpha-D-Galactose (PW_R002954)
alpha-Lactose + Water => beta-D-Galactose + Beta-D-Glucose + b-D-Glucose (PW_R002956)
α-D-mannose 6-phosphate <=> D-tagatofuranose 6-phosphate (PW_R002957)
D-tagatofuranose 6-phosphate => α-D-mannose 6-phosphate (PW_R002959)
5'-Methylthioadenosine + Water => 5-Methylthioribose + Adenine (R01401; PMID 21988831)
α-D-mannose 6-phosphate => D-Mannose 1-phosphate (PW_R002960)
D-Mannose 1-phosphate + Guanosine triphosphate + Hydrogen ion => Pyrophosphate + Guanosine diphosphate mannose (PW_R002961)
α-D-mannose 1-phosphate + Guanosine triphosphate + Hydrogen ion => Guanosine diphosphate mannose + Pyrophosphate (PW_R003361)
Guanosine diphosphate mannose => Water + GDP-4-dehydro-6-deoxy-α-D-mannose (PW_R003362)
Guanosine diphosphate mannose => GDP-4-Dehydro-6-L-deoxygalactose (PW_R005171)
GDP-4-Dehydro-6-deoxy-D-mannose + NADPH + Hydrogen ion => GDP-L-Fucose + NADP (PW_R002963)
GDP-4-dehydro-6-deoxy-α-D-mannose + NADPH + Hydrogen ion => NADP + GDP-β-L-fucose (PW_R003363)
D-allopyranose + Adenosine triphosphate => Adenosine diphosphate + Hydrogen ion + aldehydo-D-allose 6-phosphate + ADP (PW_R002964)
5'-Deoxyadenosine + Water => 5'-Deoxyribose + Adenine (PMID 21988831)
aldehydo-D-allose 6-phosphate => D-allulose 6-phosphate + D-Allulose-6-phosphate (PW_R002965)
D-allulose 6-phosphate + D-Allulose-6-phosphate => D-tagatofuranose 6-phosphate (PW_R002966)
beta-L-Rhamnose => keto-L-rhamnulose (PW_R002968)
L-rhamnulofuranose + Adenosine triphosphate => Adenosine diphosphate + Hydrogen ion + L-rhamnulose 1-phosphate + ADP + L-Rhamnulose 1-phosphate (PW_R002970)
L-rhamnulose 1-phosphate + L-Rhamnulose 1-phosphate => Dihydroxyacetone phosphate + (S)-lactaldehyde + Lactaldehyde (PW_R002971)
L-fuculose 1-phosphate + L-Fuculose 1-phosphate => Dihydroxyacetone phosphate + (S)-lactaldehyde + Lactaldehyde (PW_R002972)
Adenosine triphosphate + keto-L-rhamnulose => L-fuculose 1-phosphate + Adenosine diphosphate + Hydrogen ion + L-Fuculose 1-phosphate + ADP (PW_R002973)
D-Ribulose + Adenosine triphosphate => Adenosine diphosphate + Hydrogen ion + D-Ribulose-1-phosphate + ADP (PW_R003841)
alpha-L-Fucose => keto-L-rhamnulose (PW_R002974)
Guanosine triphosphate + Water => Guanosine + Triphosphate (PMID 21988831)
NAD + Water + (S)-lactaldehyde + Lactaldehyde => NADH + 2 Hydrogen ion + L-Lactic acid (PW_R002976)
(S)-lactaldehyde + NADH + Hydrogen ion + Lactaldehyde => NAD + Propylene glycol (PW_R002977)
L-Lactic acid + oxidized electron acceptor => Reduced acceptor + Pyruvic acid (PW_R002978)
Glycolic acid + an oxidized electron-transfer flavoprotein => Reduced acceptor + Glyoxylic acid (PW_R002979)
2 Glycolic acid + 2 an oxidized electron-transfer flavoprotein => 2 Reduced acceptor + 2 Glyoxylic acid (PW_R002981)